Candidate Homo sapiens genes, from OCR of the figure and alias matching: LIF, PRL, PRLR, LIFR, PDK1, AKT1, JAK2, JAK1, STAT3

Caption: The activation of the JAK2/STAT5 pathway promotes cell proliferation and survival through transcriptional upregulation of p85α (Pik3r1), p110α (Pik3ca), and Akt1 as well as through direct interaction of tyrosine phosphorylated STAT5 with the p85α regulatory subunit of PI3K. The JAK1-mediated activation of STAT3 controls the expression of the shorter p50/55α (Pik3r1) regulatory subunits of PI3K during mammary gland involution. The persistent activation of STAT5, p110α, and AKT1 promotes a sustained survival of epithelial cells despite the tyrosine phosphorylation of STAT3 and transcriptional activation of its downstream targets. This may explain why these potent survival factors are protooncogenes. The precise mechanisms by which p50/55α may modulate PI3 kinase signaling and contribute mammary gland remodeling in the absence of active STAT5 needs further investigation.
Paper: Crosstalk between STAT5 activation and PI3K/AKT functions in normal and transformed mammary epithelial cells. Patrick D. Rädler, et al. Mol Cell Endocrinol. ;451:31-39. PMC5515553, Figure 1
Pathway figure: Crosstalk between STAT5 activation and PI3K/AKT functions in normal and transformed mammary epithelial cells
